2-Hydroxypropyl-beta-cyclodextrin
Rattus norvegicus, Comparative Toxicogenomics Database, MeSH D000073738

2-Hydroxypropyl-beta-cyclodextrin results in increased activity of protein:
- Gpt (PMID 25959454)

Interactions in context:
- [Sertraline binds to 2-Hydroxypropyl-beta-cyclodextrin] inhibits the reaction [Alloxan results in decreased expression of INS1 protein] (PMID 26593071)
- 2-Hydroxypropyl-beta-cyclodextrin inhibits the reaction [Progesterone results in decreased localization of KCNH2 protein] (PMID 21525004)

Effects on cell and tissue processes:
- 2-Hydroxypropyl-beta-cyclodextrin results in increased glutamate dehydrogenase (NADP+) activity, in Plasma (PMID 25959454)
- 2-Hydroxypropyl-beta-cyclodextrin results in increased L-aspartate:2-oxoglutarate aminotransferase activity, in Plasma (PMID 25959454)
- 2-Hydroxypropyl-beta-cyclodextrin results in decreased micturition (PMID 25959454)
